Organism: Staphylococcus aureus (strain bovine RF122 / ET3-1)

Sub-pathway: acetyl-CoA from acetate
Step 1 of 2: Acetate kinase, gene ackA (SAB1570c), UniProt Q2YTC9, EC 2.7.2.1
  acetate + ATP = acetyl phosphate + ADP [RHEA:11352]
  Cofactors: Mg(2+), Mn(2+)
  Location: Cytoplasm
  Function: Catalyzes the formation of acetyl phosphate from acetate and ATP. Can also catalyze the reverse reaction.
  Evidence for the pathway: by sequence model

Pathway: acetyl-CoA biosynthesis (metabolic intermediate biosynthesis) in Staphylococcus aureus (strain bovine RF122 / ET3-1).
